Transport systems of one family in the Transporter Classification Database (α-Type Channels).

Brain acid soluble protein, BASP1. (Ostroumova et al., 2011)
  Example: BASP1 of Homo sapiens (P80723) [Animals]
  Substrates: ion
  Protein: BASP1 (P80723) - Brain acid soluble protein 1 - Homo sapiens (Human) - Cell membrane / Lipid-anchor
  PMIDs: 9749536, 14702039, 15489334, 9310187, 17081983, 17924679, 18669648, 19413330

Growth-associated protein 43 (GAP-43); Neuromodulin isoform 2, neural phosphoprotein B-50; A major component of the motile "growth cones" that forms the tips of elongated axons. Binds calmodulin with high affinity without Ca2+ and low affinity with Ca2+. It has been reported not to form channels (Ostroumova et al., 2011). It has been reviewed (Holahan 2017).
  Example: GAP-43 of Homo sapiens (P17677) [Animals]
  Substrates: calcium(2+)
  Protein: GAP43 (P17677) - Neuromodulin - Homo sapiens (Human) - Cell membrane / Peripheral membrane protein / Cytoplasmic side
  PMIDs: 3272162, 3272163, 8231732, 15489334, 10391209

Together, these records describe The Brain Acid-soluble Protein Channel (BASP1 Channel) Family (TC 1.A.71).